WDR5-ASH2L-RBBP5-MLL2 complex
Homo sapiens, CORUM

The WDR5-ASH2L-RBBP5-MLL2 complex performs methylation of lysine 4 (K4) of histone H3. Knockdown of xWDR5 during Xenopus development leads to somitic, gut, and hematopoetic defects.

Synonyms: 3 H4 methyltransferase complex
Functions: nucleus; protein methylation; protein hydroxylation; positive regulation of DNA-templated transcription
Purification: coimmunoprecipitation
Reference: PMID 15960974

Subunits (4):
- WDR5 (WD repeat domain 5): WD repeat-containing protein 5
- KMT2D (lysine methyltransferase 2D): Histone-lysine N-methyltransferase 2D
- RBBP5 (RB binding protein 5, histone lysine methyltransferase complex subunit): Retinoblastoma-binding protein 5
- ASH2L (ASH2 like, histone lysine methyltransferase complex subunit): Set1/Ash2 histone methyltransferase complex subunit ASH2
